Organism: Cyanidium caldarium (Red alga)

Sub-pathway: (S)-dihydroorotate from bicarbonate
Step 1 of 3: Carbamoyl phosphate synthase small chain, gene carA, UniProt O19886, EC 6.3.5.5
  hydrogencarbonate + L-glutamine + 2 ATP + H2O = carbamoyl phosphate + L-glutamate + 2 ADP + phosphate + 2 H(+) [RHEA:18633]
  L-glutamine + H2O = L-glutamate + NH4(+) [RHEA:15889]
  Location: Plastid, chloroplast
  Function: Small subunit of the glutamine-dependent carbamoyl phosphate synthetase (CPSase). CPSase catalyzes the formation of carbamoyl phosphate from the ammonia moiety of glutamine, carbonate, and phosphate donated by ATP, constituting the first step of 2 biosynthetic pathways, one leading to arginine and/or urea and the other to pyrimidine nucleotides. The small subunit (glutamine amidotransferase) binds and cleaves glutamine to supply the large subunit with the substrate ammonia.
  Evidence for the pathway: by sequence model

Pathway: UMP biosynthesis via de novo pathway (pyrimidine metabolism) in Cyanidium caldarium (Red alga).
